Organism: Homo sapiens
Source: HGNC, mainclass

Members (7):
- DNAJC24, DPH1, DPH2, DPH3, DPH5, DPH6, DPH7

Category: Diphthamide biosynthesis genes